UIMC1 (Homo sapiens): relations recorded in Comparative Toxicogenomics Database
This database curates links between chemicals and genes. Its gene-to-gene pairs are inferred by rule, often only because both genes are linked to the same chemical, so the cited papers may not show a direct effect.

UIMC1 has its state changed by OGA.
UIMC1 is affected by 17beta-estradiol [PMID 22217510]; Arsenic [PMID 32920123]; Arsenic Trioxide [PMID 15894607]; FR900359 [PMID 37730182]; Gold [PMID 29705079]; N(alpha)-methyl-L-tryptophan [PMID 31054353]; acrolein [PMID 32699268]; aflatoxin B1 [PMID 19770486, 27153756]; all-trans-retinoic acid [PMID 15894607]; alpha-pinene [PMID 32699268]; benzo[a]pyrene diol epoxide I [PMID 19150397]; benzo[e]pyrene [PMID 30157460]; bisphenol A [PMID 26982218, 29275510]; cadmium atom [PMID 35301059]; caffeine [PMID 35688186]; cisplatin [PMID 30871063]; copper(II) sulfate [PMID 19549813]; coumarin [PMID 35688186]; cyclosporin A [PMID 19770486, 20106945, 25562108, 27989131]; disodium selenite [PMID 24383545]; doxorubicin [PMID 29803840]; enzyme inhibitor [PMID 23301498]; isobutanol [PMID 29432896]; methapyrilene [PMID 30157460]; methyl methanesulfonate [PMID 23649840].
UIMC1 is affected by norethisterone acetate [PMID 22217510]; ozone [PMID 32699268, 35430440]; phenobarbital [PMID 19159669]; temozolomide [PMID 31758290]; valproic acid [PMID 23179753]; volatile organic compound [PMID 32699268].